Organism: Homo sapiens
Source: UniProt family, family

Members (9):
- CENPA, H3-3A, H3-4, H3-5, H3-7, H3C11, H3C15, H3Y1, H3Y2

Category: Histone H3